MNXR168330: reaction in the MetaNetX namespace

Reaction: UDP (MNXM1102128) + beta-D-glucosyl-L-erythro-N-acylsphing-4-enine (MNXM147051) = UDP-alpha-D-glucose (MNXM1364019) + L-erythro-N-acylsphing-4-enine (MNXM147131)
Not balanced or not checked.
Compounds:
- UDP (MNXM1102128; chebi:58223), C9H11N2O12P2, charge -3, SMILES O=C1C=CN([C@@H]2O[C@H](COP(=O)([O-])OP(=O)([O-])[O-])[C@@H](O)[C@H]2O)C(=O)N1
- beta-D-glucosyl-L-erythro-N-acylsphing-4-enine (MNXM147051; chebi:83224), C25H46NO8*, charge 0, SMILES [*]C(=O)N[C@H](CO[C@@H]1O[C@H](CO)[C@@H](O)[C@H](O)[C@H]1O)[C@@H](O)/C=C/CCCCCCCCCCCCC
- UDP-alpha-D-glucose (MNXM1364019; chebi:58885), C15H22N2O17P2, charge -2, SMILES O=C1C=CN([C@@H]2O[C@H](COP(=O)([O-])OP(=O)([O-])O[C@H]3O[C@H](CO)[C@@H](O)[C@H](O)[C@H]3O)[C@@H](O)[C@H]2O)C(=O)N1
- L-erythro-N-acylsphing-4-enine (MNXM147131; chebi:83223), C19H36NO3*, charge 0, SMILES [*]C(=O)N[C@H](CO)[C@@H](O)/C=C/CCCCCCCCCCCCC

The same reaction in each source database:
- Rhea 43364: L-erythro-N-acylsphing-4-enine + UDP-alpha-D-glucose = beta-D-glucosyl-L-erythro-N-acylsphing-4-enine + UDP + H(+)
